DDX49: pathway-derived functional interactions
Reactome functional interaction network. Organism: Homo sapiens.

DDX49 is acted on by [activation, catalysis] EXOSC10, EXOSC5, MTREX, XRN2.
DDX49 is acted on by [activation, same complex, shared input] FCF1, HEATR1, NOL11, NOL6, RPS14, RPS2, RPS6, RPS7, RPS9, RRP36, RRP7A, UTP15, UTP18, UTP4, WDR43, WDR75.
DDX49 is acted on by [activation] BOP1, FTSJ3, NCL, NIP7, NOL12, RBM28, RPS11, RPS13, RPS15A, RPS16, RPS23, RPS24, RPS27, RPS27L, RPS28, RPS3A, RPS5, RPS8, RRP1.
DDX49 is acted on by [catalysis] C1D, EXOSC1, EXOSC2, EXOSC3, EXOSC4, EXOSC6, EXOSC7, EXOSC8, EXOSC9, MPHOSPH6.
DDX49 is functionally linked, without direction, to [same complex] BMS1, DCAF13, DDX47, DDX52, DHX37, EMG1, FBL, IMP3, IMP4, KRR1, MPHOSPH10, NOC4L, NOP14, NOP56, NOP58, PDCD11, PWP2, RCL1, RRP9, SNU13, TBL3, UTP11, UTP14A, UTP20, UTP25, UTP3, UTP6, WDR3, WDR36, WDR46.